Organism: not recorded

Reactions catalysed
Carbapenem biosynthesis intermediate 2 <=> Carbapenem biosynthesis intermediate 5

Enzyme or complex:  Putative methyltransferase (Putative methyltransferase, SCATT_p09000)